Hyaluronan and proteoglycan link protein 4 (gene HAPLN4, UniProt Q86UW8, HMDBP10901, locus 19p13.1); also called Brain link protein 2

Organism: Homo sapiens
Location: Secreted; extracellular space; extracellular matrix
General function: Involved in binding
Specific function: Binds to hyaluronic acid and may be involved in formation of the extracellular matrix
Domains: V-set (PF07686), Xlink (PF00193)

Associated metabolites:
Hyaluronic acid

Gene Ontology:
Function: binding; pattern binding; polysaccharide binding; glycosaminoglycan binding; hyaluronic acid binding
Process: cellular process; cell adhesion

References:
PMID 15489334, PMID 11572484, PMID 12663660, PMID 14550776